Type: small molecule
Organism: Homo sapiens

Curated causal relations that act on it:
Nucleolar ribonuclease P complex (complex: RPP25, RPP40, POP7, RPP14, POP4, RPP38, RPP30, RPP21, POP1, POP5) up-regulates the quantity of [this small molecule] by chemical modification.
  Evidence (PMID 30454648; Homo sapiens): Ribonuclease (RNase) P is a ubiquitous ribozyme that cleaves the 5' leader from precursor tRNAs. Here, we report cryo-electron microscopy structures of the human nuclear RNase P alone and in complex with tRNAVal. Human RNase P is a large ribonucleoprotein complex that contains 10 protein components and one catalytic RNA.

RNA Polymerase III (complex: POLR3A, POLR1C, POLR3G, CRCP, POLR3D, POLR1D, POLR2E, POLR2H, POLR2K, POLR2F, POLR2L, POLR3C, POLR3F, POLR3E, POLR3B, POLR3K, POLR3H) up-regulates the quantity of [this small molecule] by chemical modification.
  Evidence (PMID 27911719; Homo sapiens): RNAPIII is specialized for transcription of short, abundant nonprotein-coding RNA transcripts. In addition to all tRNAs, RNAPIII transcribes the 5S rRNA and other essential RNAs, including the U6 small nuclear RNA (snRNA), the snR52 small nucleolar RNA and the RNA components of the signal recognition particle (SRP1) and RNase P (RPR1)

WARS1 (Tryptophan--tRNA ligase, cytoplasmic) down-regulates the quantity of [this small molecule] by chemical modification.
  Evidence (PMID 14660560; Homo sapiens): Aminoacyl-tRNA synthetases (aaRSs)1 are a family of ancient enzymes that catalyze amino acid activation by ATP and the subsequent aminoacylation to its cognate tRNA. Alternative splicing produces two forms of hTrpRS in human cells: full-length hTrpRS (residues 1-471) and mini-hTrpRS (residues 48-471)

Regulated entity: tRNA(Trp)
Identifier: CHEBI:29181